pyrimidine deoxyribonucleotide phosphorylation

Organism: Homo sapiens
Source: HumanCyc 17.1

Reactions in order:
1. dCMP + ATP => ADP + dCDP (EC 2.7.4.13, 2.7.4.14, 2.7.4.25; RXN-7913)
   enzyme: UMP-CMP kinase 2, mitochondrial, encoded by CMPK2
   enzyme: dCMP kinase, encoded by CMPK1; located in cytoplasm; evidence: experimental, PMID 11912132. Note: UMP/CMP kinase plays a crucial role in the formation of UDP, CDP, and dCDP, which are required for cellular nucleic acid synthesis. The human HS08663 gene, which encodes the enzyme, has been cloned, expressed it in Escherichia coli, and purified it to homogeneity [PMID 11912132]. The recombinant enzyme was almost inactive, but its activity could be activated by DTT, 2-mercaptoethanol, or reduced thioredoxin. UMP and CMP are much better substrates than dCMP. The enzyme can use all of the nucleoside triphosphates as phosphate donors, with ATP and dATP being the best donors and CTP being the poorest. The enzyme could also phosphorylate deoxycytidine analogue monophosphates, some of which are important anticancer and antiviral drugs [PMID 10462544].
2. dCDP + ATP => ADP + dCTP (EC 2.7.4.6; DCDPKIN-RXN)
   enzyme: Nucleoside diphosphate kinase 3, encoded by NME3
   enzyme: dCDP kinase, encoded by NME1 + NME2; evidence: experimental, PMID 9924799. Note: The eukaryotic nucleoside diphosphate kinase is a hexamer composed of any combination of nucleoside diphosphate kinase A and nucleoside diphosphate kinase B subunits (most prokaryotes have a tetrameric enzyme). The subunits are encoded by the HS00300 and HS04463 genes, respectively, both of which are located on chromosome 17 [PMID 1988104, 8406509, 7685630, 8270257]. The enzyme is expressed ubiquitously [PMID 11998956]. The enzyme is multifunctional, and catalyzes the following biochemical reactions [PMID 12009894]: (1) Phosphotransferring activity from mainly ATP to cognate NDPs generating nucleoside triphosphates (NTPs). (2) Autophosphorylation activity from ATP and GTP. (3) Protein kinase (phosphotransferring) activity phosphorylating proteins such as myelin basic protein. Both subunits have been cloned, expressed in E. coli, and purified to homogeneity [PMID 9488696]. nucleoside diphosphate kinase A has been crystallized [PMID 11835509]. While NDP kinase can function to provide NTPs as a housekeeping enzyme, it also has some other functions. NDK-A and -B were shown to be identical to the tumor suppressor proteins nm23-H1 and nm23-H2, respectively. The proteins have been demonstrated to be powerful metastasis suppressors [PMID 2509941, 7916650, 9513729, 11776896, 11319942, 11918081]. In addition, the proteins may play a role in signal transduction [PMID 12848342, 12848341]. The enzyme has been found as a key molecule in breast tumor angiogenesis [PMID 18851697]. Mutations in the genes were linked to several types of tumors [PMID 2015608, 11960382, 12452062, 12174914, 12405283, 12137595].
   enzyme: nucleoside diphosphate kinase, encoded by NME4; located in mitochondrion; evidence: experimental, PMID 9099850. Note: Nucleotide diphosphate (NDP) kinases are ubiquitious hexameric enzymes that catalyze the exchange of γ phosphates between nucleoside di and triphosphates. They all have a conserved histidine residue that is transiently phosphorylated during the catalytic reaction [PMID 9099850]. These enzymes play a vital role in maintaining a balance in cellular nucleoside phosphates. NDP kinases are localized to different cellular compartments. This novel enzyme was discovered by screening a human gastric cDNA library. It was found to localize to the mitochondria where it is associated with the mitochondrial membrane [PMID 10799505]. It may play a role in maintaining nucleoside phosphates for proper mitchondrial function.
   enzyme: Nucleoside diphosphate kinase homolog 5, encoded by NME5
   enzyme: Nucleoside diphosphate kinase 6, encoded by NME6
   enzyme: Putative nucleoside diphosphate kinase, encoded by O60361
   enzyme: Nucleoside diphosphate kinase 7, encoded by NME7
3. ATP + dTMP => ADP + dTDP (EC 2.7.4.12, 2.7.4.13, 2.7.4.9; DTMPKI-RXN)
   enzyme: thymidylate kinase, encoded by DTYMK; evidence: experimental, PMID 8024690. Note: Thymidylate kinase catalyzes the phosphorylation of dTMP to dTDP in the presence of ATP and Mg2+ [PMID 8024690]. It is an essential enzyme in maintaining cellular dTTP pools for DNA synthesis. It also plays a role in the synthesis of pyrimidine nucleotide analogs. The human DTYMK gene expressed in yeast lacking endogenous dTMP kinase activity was sufficient to sustain the cell's nuclear mitotic division [PMID 2017365].
4. dTDP + ATP => ADP + dTTP (EC 2.7.4.6; DTDPKIN-RXN)
   enzyme: Nucleoside diphosphate kinase homolog 5, encoded by NME5
   enzyme: Putative nucleoside diphosphate kinase, encoded by O60361
   enzyme: nucleoside diphosphate kinase, encoded by NME4; located in mitochondrion; evidence: experimental, PMID 9098850. Note: Nucleotide diphosphate (NDP) kinases are ubiquitious hexameric enzymes that catalyze the exchange of γ phosphates between nucleoside di and triphosphates. They all have a conserved histidine residue that is transiently phosphorylated during the catalytic reaction [PMID 9099850]. These enzymes play a vital role in maintaining a balance in cellular nucleoside phosphates. NDP kinases are localized to different cellular compartments. This novel enzyme was discovered by screening a human gastric cDNA library. It was found to localize to the mitochondria where it is associated with the mitochondrial membrane [PMID 10799505]. It may play a role in maintaining nucleoside phosphates for proper mitchondrial function.
   enzyme: Nucleoside diphosphate kinase 3, encoded by NME3
   enzyme: Nucleoside diphosphate kinase 6, encoded by NME6
   enzyme: Nucleoside diphosphate kinase 7, encoded by NME7
   enzyme: dTDP kinase, encoded by NME1 + NME2; evidence: experimental, PMID 9924799. Note: The eukaryotic nucleoside diphosphate kinase is a hexamer composed of any combination of nucleoside diphosphate kinase A and nucleoside diphosphate kinase B subunits (most prokaryotes have a tetrameric enzyme). The subunits are encoded by the HS00300 and HS04463 genes, respectively, both of which are located on chromosome 17 [PMID 1988104, 8406509, 7685630, 8270257]. The enzyme is expressed ubiquitously [PMID 11998956]. The enzyme is multifunctional, and catalyzes the following biochemical reactions [PMID 12009894]: (1) Phosphotransferring activity from mainly ATP to cognate NDPs generating nucleoside triphosphates (NTPs). (2) Autophosphorylation activity from ATP and GTP. (3) Protein kinase (phosphotransferring) activity phosphorylating proteins such as myelin basic protein. Both subunits have been cloned, expressed in E. coli, and purified to homogeneity [PMID 9488696]. nucleoside diphosphate kinase A has been crystallized [PMID 11835509]. While NDP kinase can function to provide NTPs as a housekeeping enzyme, it also has some other functions. NDK-A and -B were shown to be identical to the tumor suppressor proteins nm23-H1 and nm23-H2, respectively. The proteins have been demonstrated to be powerful metastasis suppressors [PMID 2509941, 7916650, 9513729, 11776896, 11319942, 11918081]. In addition, the proteins may play a role in signal transduction [PMID 12848342, 12848341]. The enzyme has been found as a key molecule in breast tumor angiogenesis [PMID 18851697]. Mutations in the genes were linked to several types of tumors [PMID 2015608, 11960382, 12452062, 12174914, 12405283, 12137595].

Genes (11): CMPK2, CMPK1, NME3, NME1, NME2, NME4, NME5, NME6, O60361, NME7, DTYMK

Identifier: PWY-7197
Pathway class: Metabolic Clusters; Pyrimidine Nucleotide Salvage
